Relations of Homo sapiens ZNF839 in Comparative Toxicogenomics Database, through Pathway Commons

ZNF839 is affected by FR900359 [PMID 37730182]; Selenium [PMID 19244175]; Vitamin E [PMID 19244175]; atrazine [PMID 22378314]; benzo[a]pyrene [PMID 27901495]; bisphenol A [PMID 31601247]; copper(II) sulfate [PMID 19549813]; doxorubicin [PMID 29803840]; leflunomide [PMID 28988120]; methotrexate [PMID 24449571]; temozolomide [PMID 31758290]; urethane [PMID 28818685].